PYC1 (SGD:S000003030)
Organism: Saccharomyces cerevisiae S288C
Type: Gene Ontology causal activity model

Annotated activities:
- PYC1 acts in gluconeogenesis [PMID 8185321]
- PYC1 has pyruvate carboxylase activity [PMID 2039506]
- PYC1 has zinc ion binding [PMID 30358795]
Other statements:
- PYC1 (located in cytosol) [PMID 196563]